Csa6 levels are fine-tuned at various stages of the cell cycle to ensure both mitotic progression and mitotic exit in C. albicans
A phylogenetically-restricted essential cell cycle progression factor in the human pathogen Candida albicans. Priya Jaitly, et al. Nat Commun. 2022;13:4256. PMC9307598, F8

a A diagram illustrating the functions of the identified CSA genes except for CSA6 in various phases and phase transitions of the cell cycle. b Schematic depicting the approximate position of Csa6 with respect to SPB and KT. In C. albicans, SPBs and clustered KTs remain in close proximity throughout the cell cycle, while Csa6 remains constitutively localized to the SPBs. c A model summarizing the effects of overexpression or depletion of Csa6 in C. albicans. A wild-type cell with unperturbed Csa6 levels progresses through the mitotic cell cycle. Overexpression of CSA6 alters the mitotic spindle dynamics, which might lead to improper KT-MT attachments, prompting SAC activation and G2/M arrest. In contrast, decreased levels of Csa6 inhibit the MEN signaling pathway, probably by affecting Tem1 recruitment to the SPBs, resulting in cell cycle arrest at the late anaphase/telophase stage.
